Organism: Homo sapiens

Regulation collected from pathway and interaction resources:
1. PAX6 (Paired box protein Pax-6) induces transcription of [this gene product] [Pavlidis2021; PMID 27818314]

Intercellular roles and location: ecm, ligand, secreted

Target: ANGPTL7
Identifier: O43827
Protein name: Angiopoietin-related protein 7